MNXR165548: ribonucleoside-triphosphate reductase (thioredoxin)

Reaction: [thioredoxin]-dithiol + a ribonucleoside 5'-triphosphate = [thioredoxin]-disulfide + a 2'-deoxyribonucleoside 5'-triphosphate + H2O
Not balanced or not checked.
Compounds:
- [thioredoxin]-dithiol (MNXM1090213; rheaG:10698)
- a ribonucleoside 5'-triphosphate (MNXM729013; chebi:61557), C5H8O13P3*, charge -4, SMILES [*][C@@H]1O[C@H](COP(=O)([O-])OP(=O)([O-])OP(=O)([O-])[O-])[C@@H](O)[C@H]1O
- [thioredoxin]-disulfide (MNXM1090214; rheaG:10700)
- a 2'-deoxyribonucleoside 5'-triphosphate (MNXM96330; chebi:61560), C5H8O12P3*, charge -4, SMILES [*][C@H]1C[C@H](O)[C@@H](COP(=O)([O-])OP(=O)([O-])OP(=O)([O-])[O-])O1
- H2O (WATER; mnx:WATER), H2O, charge 0, SMILES [H]O[H]
EC numbers: 1.17.4.2 (ribonucleoside-triphosphate reductase (thioredoxin))

The same reaction in each source database:
- Rhea 12701: a 2'-deoxyribonucleoside 5'-triphosphate + [thioredoxin]-disulfide + H2O = a ribonucleoside 5'-triphosphate + [thioredoxin]-dithiol
